Organism: Homo sapiens
Source: miRTarBase
Content: experimentally tested microRNA to target interactions; genes are those of the organism named

Weak evidence from HITS-CLIP, PMID 19536157 (7):
- SCAND3 (SCAN domain containing 3)
- DPYSL5 (dihydropyrimidinase like 5)
- BTNL3 (butyrophilin like 3)
- ZNF503 (zinc finger protein 503)
- RBM48 (RNA binding motif protein 48)
- PGPEP1 (pyroglutamyl-peptidase I)
- ZCCHC24 (zinc finger CCHC-type containing 24)

Weak evidence from HITS-CLIP, PMID 22927820 (2):
- SNX27 (sorting nexin 27)
- ZNF674 (zinc finger protein 674)

Weak evidence from HITS-CLIP, PMID 23313552 (89):
- NUDT7 (nudix hydrolase 7)
- YME1L1 (YME1 like 1 ATPase)
- CLCC1 (chloride channel CLIC like 1)
- PLLP (plasmolipin)
- DTD2 (D-aminoacyl-tRNA deacylase 2)
- WARS1 (tryptophanyl-tRNA synthetase 1)
- ZYG11A (zyg-11 family member A, cell cycle regulator)
- ZNF708 (zinc finger protein 708)
- ZNF417 (zinc finger protein 417)
- ZNF117 (zinc finger protein 117)
- UGGT1 (UDP-glucose glycoprotein glucosyltransferase 1)
- ARL10 (ARF like GTPase 10)
- TMEM120B (transmembrane protein 120B)
- SLC27A1 (solute carrier family 27 member 1)
- RAB33B (RAB33B, member RAS oncogene family)
- CEP104 (centrosomal protein 104)
- CACNG8 (calcium voltage-gated channel auxiliary subunit gamma 8)
- DHODH (dihydroorotate dehydrogenase (quinone))
- MANSC1 (MANSC domain containing 1)
- ATP6AP1 (ATPase H+ transporting accessory protein 1)
- WSB1 (WD repeat and SOCS box containing 1)
- PURB (purine rich element binding protein B)
- AGBL5 (AGBL carboxypeptidase 5)
- TMPRSS12 (transmembrane serine protease 12)
- GP5 (glycoprotein V platelet)
- SFT2D2 (SFT2 domain containing 2)
- MOCS3 (molybdenum cofactor synthesis 3)
- PNMA2 (PNMA family member 2)
- COX18 (cytochrome c oxidase assembly factor COX18)
- QPCTL (glutaminyl-peptide cyclotransferase like)
- SYTL3 (synaptotagmin like 3)
- GAPVD1 (GTPase activating protein and VPS9 domains 1)
- ZNF695 (zinc finger protein 695)
- TES (testin LIM domain protein)
- FNDC3B (fibronectin type III domain containing 3B)
- PIGR (polymeric immunoglobulin receptor)
- ZNF548 (zinc finger protein 548)
- GOLGA3 (golgin A3)
- TTC21B (tetratricopeptide repeat domain 21B)
- SLC1A5 (solute carrier family 1 member 5)
- ZMYM1 (zinc finger MYM-type containing 1)
- ANKRD40 (ankyrin repeat domain 40)
- PJVK (pejvakin)
- DSN1 (DSN1 component of MIS12 kinetochore complex)
- FUT2 (fucosyltransferase 2 (H blood group))
- MYADM (myeloid associated differentiation marker)
- MSL2 (MSL complex subunit 2)
- ZNF460 (zinc finger protein 460)
- TNFRSF13C (TNF receptor superfamily member 13C)
- LLGL1 (LLGL scribble cell polarity complex component 1)
- ASXL2 (ASXL transcriptional regulator 2)
- ZNF641 (zinc finger protein 641)
- ZNF17 (zinc finger protein 17)
- ZNF749 (zinc finger protein 749)
- AGXT2 (alanine--glyoxylate aminotransferase 2)
- INMT (indolethylamine N-methyltransferase)
- CDH7 (cadherin 7)
- KIAA1328 (KIAA1328)
- EVI5 (ecotropic viral integration site 5)
- ADIPOQ (adiponectin, C1Q and collagen domain containing)
- GLUL (glutamate-ammonia ligase)
- MED16 (mediator complex subunit 16)
- TACO1 (translational activator of cytochrome c oxidase I)
- GARIN1A (golgi associated RAB2 interactor 1A)
- SPAST (spastin)
- SNRPD3 (small nuclear ribonucleoprotein D3 polypeptide)
- MICOS10 (mitochondrial contact site and cristae organizing system subunit 10)
- EPG5 (ectopic P-granules 5 autophagy tethering factor)
- STK38 (serine/threonine kinase 38)
- ZNF681 (zinc finger protein 681)
- NDUFS5 (NADH:ubiquinone oxidoreductase subunit S5)
- C11orf58 (chromosome 11 open reading frame 58)
- DHDDS (dehydrodolichyl diphosphate synthase subunit)
- SIT1 (signaling threshold regulating transmembrane adaptor 1)
- CAMLG (calcium modulating ligand)
- C3 (complement C3)
- GPKOW (G-patch domain and KOW motifs)
- RAB4A (RAB4A, member RAS oncogene family)
- SCNM1 (sodium channel modifier 1)
- MRNIP (MRN complex interacting protein)
- FNIP1 (folliculin interacting protein 1)
- NCMAP (non-compact myelin associated protein)
- FBXO45 (F-box protein 45)
- MIER3 (MIER family member 3)
- SLC60A1 (solute carrier family 60 member 1)
- FYTTD1 (forty-two-three domain containing 1)
- FOLR1 (folate receptor alpha)
- GPBP1 (GC-rich promoter binding protein 1)
- GEMIN4 (gem nuclear organelle associated protein 4)

Weak evidence from HITS-CLIP, PMID 23706177 (21):
PLEKHB2 TRMT9B ZNF573 SMS DUSP19 PRXL2C KAT7 BRI3BP IBA57 ARL8B PRIM2 INTS7 COX6B1 EXOSC2 F2RL2 SAR1A EIF4A3 SLC11A2 IKZF3 PHACTR4 ITGA3

Weak evidence from HITS-CLIP, PMID 23824327 (197):
HINT1, AQP6, CEP97, WHAMM, POLR3K, NANOS1, SLFN12L, ZNF607, APOBEC3F, ARMH3, LRIG2, NUDT19, ZNF451, EHD2, RHOF, DNAL1, ZNF770, MRPS16, PRICKLE1, WWTR1, DOCK7, CCL22, TRIM13, SLC25A34, GPC4,
TOX4, MCF2L2, POPDC1, ZNF280C, PRRG4, TIAL1, POLR3D, UBXN2B, ABI2, PPM1D, CBY3, TRAF3IP2, EXTL3, MYH9, CERT1, SYNJ2, MSRB2, CAPN7, PCDHB11, UBE2D4, CDKAL1, CEP43, ANGPT4, PLD6, CPM,
PMPCA, PPTC7, IGF1, KLHL26, TMEM91, CSTF1, AKIP1, ING1, PAQR5, ZKSCAN3, ZNF701, TTC9C, KIF1C, AHR, CD3D, SNX1, LONRF2, MRO, STRIP2, ATP6V1A, ZNF500, WDR55, CPSF2, PPM1L, ZSCAN29,
ZNF324B, IGSF6, ZNF264, MTMR10, TOR1AIP2, RRAD, SLC10A6, TMPRSS11BNL, HOOK3, RMDN1, PLCE1, ULBP3, BPNT1, CRKL, KIAA1210, FRRS1, GGCX, PDE7A, RNF24, KLHL21, PRECSIT, MACF1, ZNF284, CCNF, GLP2R,
PLEKHH1, RBBP4, SLC19A3, XKR4, DNAJC10, WDR75, NAV1, POLR2J3, PGAM5, NPR1, LINC00598, ZNF665, RFTN2, RAB36, TNS4, ACAA2, RPH3AL, NHLRC2, TTC39B, ACAP2, TIMM50, KLLN, PPEF2, SGTB, SCUBE3,
MARCHF6, TMTC1, PTRH2, SSR1, ATL3, OSBPL2, UPK3BL1, ATP1B4, CRIPT, FOSL2, HECTD3, SLC29A4, MMAB, NUP43, WIZ, SSR3, PAPOLA, CHMP1B, EBNA1BP2, THAP5, TRIM66, AFG2A, SLC16A4, LYSET, OSBPL10,
FAT3, TESMIN, SLC1A2, TRUB2, RBMS2, TRIM65, NDUFA7, TBC1D19, MBL2, LRRC47, CRTAP, PCNP, DSEL, SLC38A7, DESI1, RPL7L1, UQCRQ, SCD5, NKRF, COXFA4P1, ARSK, PLEKHA1, NUP155, CRCP, ZNF878,
ITGB3, STK4, TASOR, ERCC6L2, HSD17B12, RASSF9, ZNF124, SNRPD1, MOB1B, FBXW8, TLN1, RAP2B, ANKFY1, CAPZB, CCDC77, CHORDC1, GCNT4, CLSTN1, ATF6, AGAP9, SMAD9, CLEC7A

Weak evidence from HITS-CLIP, PMID 24906430 (1):
- UBLCP1 (ubiquitin like domain containing CTD phosphatase 1)

Weak evidence from HITS-CLIP, PMID 27418678 (11):
- RBM43 (RNA binding motif protein 43)
- MAPKAPK5 (MAPK activated protein kinase 5)
- SHISA2 (shisa family member 2)
- RAB21 (RAB21, member RAS oncogene family)
- TRAPPC2 (trafficking protein particle complex subunit 2)
- TVP23C (trans-golgi network vesicle protein 23 homolog C)
- SOX6 (SRY-box transcription factor 6)
- MATN3 (matrilin 3)
- CERS4 (ceramide synthase 4)
- NRIP3 (nuclear receptor interacting protein 3)
- ARL5C (ARF like GTPase 5C)

Weak evidence from PAR-CLIP, PMID 20371350 (17):
ARPC3, DNAH10OS, DNAJC24, ETV3, EXOC8, GCFC2, GPRC5C, HES6, IQSEC3, ONECUT3, PLAGL2, SLC35E2A, SUSD1, TFIP11, TPCN2, TRIB1, ZBTB37

Weak evidence from PAR-CLIP, PMID 21572407 (7):
BMP3, C19orf47, TJAP1, TMEM33, SPTLC2, LY6G5B, KLF8

Weak evidence from PAR-CLIP, PMID 22012620 (5):
MBOAT2, RPRD2, DYRK2, CRIPTO3, PHC1

Weak evidence from PAR-CLIP, PMID 22100165 (4):
AQR, BEST3, RAD51B, ZNF491

Weak evidence from PAR-CLIP, PMID 23446348 (41):
- RPP30 (ribonuclease P/MRP subunit p30)
- FTO (FTO alpha-ketoglutarate dependent dioxygenase)
- DNAH17 (dynein axonemal heavy chain 17)
- TNRC6A (trinucleotide repeat containing adaptor 6A)
- ZCCHC8 (zinc finger CCHC-type containing 8)
- UBXN2A (UBX domain protein 2A)
- MED28 (mediator complex subunit 28)
- SF3B3 (splicing factor 3b subunit 3)
- DUSP28 (dual specificity phosphatase 28)
- ADAMTS4 (ADAM metallopeptidase with thrombospondin type 1 motif 4)
- NKAP (NFKB activating protein)
- TMEM41B (transmembrane protein 41B)
- DNAJC8 (DnaJ heat shock protein family (Hsp40) member C8)
- TMEM167A (transmembrane protein 167A)
- GNG4 (G protein subunit gamma 4)
- ZFAND4 (zinc finger AN1-type containing 4)
- PRKAR2A (protein kinase cAMP-dependent type II regulatory subunit alpha)
- ALG10B (ALG10 alpha-1,2-glucosyltransferase B)
- TMEM11 (transmembrane protein 11)
- FBXW2 (F-box and WD repeat domain containing 2)
- RAD51 (RAD51 recombinase)
- GHITM (growth hormone inducible transmembrane protein)
- SUMF2 (sulfatase modifying factor 2)
- XIAP (X-linked inhibitor of apoptosis)
- SLC25A45 (solute carrier family 25 member 45)
- LSG1 (large 60S subunit nuclear export GTPase 1)
- ESCO2 (establishment of sister chromatid cohesion N-acetyltransferase 2)
- SUGT1 (SGT1 assembly cochaperone of MIS12 kinetochore complex)
- METTL14 (methyltransferase 14, N6-adenosine-methyltransferase non-catalytic subunit)
- CEP20 (centrosomal protein 20)
- DFFA (DNA fragmentation factor subunit alpha)
- ZNF250 (zinc finger protein 250)
- ARL5B (ARF like GTPase 5B)
- IRAK3 (interleukin 1 receptor associated kinase 3)
- NCKIPSD (NCK interacting protein with SH3 domain)
- NRF1 (nuclear respiratory factor 1)
- ZNF703 (zinc finger protein 703)
- RRP7A (ribosomal RNA processing 7 homolog A)
- ZNF860 (zinc finger protein 860)
- ZNF70 (zinc finger protein 70)
- PDGFRA (platelet derived growth factor receptor alpha)

Weak evidence from PAR-CLIP, PMID 23592263 (97):
TTLL1 HNRNPUL1 SSBP2 CIAPIN1 LRRC20 SLC35F6 PFKFB3 KLHDC8A CRLF3 PIM3 ZFP69B MAT2A CES3 HAUS3 PLXND1 ACADL RBM8A GIGYF1 CYP2W1 DHX40 GCDH BAK1 LAX1 PGM2L1 CRISPLD2
TLCD2 KHSRP OPA3 CTDNEP1 QDPR HAVCR2 SLC7A5 MPLKIP TMEM63C BTF3L4 TANGO2 KBTBD12 NOA1 EPHB2 PGAM4 PDE7B ZNF490 TMEM184C TSPYL4 NCOR2 RFT1 TM6SF2 XRCC6 PHF12 CTNND1
MBD6 PHAX MIGA2 TMEM239 PNPLA6 CYP20A1 OTULINL KANSL1 CLSPN ZNF394 DDX19A ADAR COL5A1 MYH11 RAB2B TOMM20 FEM1A TMEM209 DPH2 UBE2B SERAC1 WNT7B ZNF317 RARA SCAMP4
FADS6 TTLL9 B3GALT5 HOXC4 MORN4 YAE1 MLLT1 FBXL18 MAZ DPM2 ZNF584 ZNF557 UST PITPNA SRRD MRPL12 ADA2 SIPA1 SACK1B TBXA2R DISC1 SIGLEC14

Weak evidence from PAR-CLIP, PMID 24398324 (3):
H2BC5, KRT8, SNTN

Weak evidence from PAR-CLIP, PMID 26701625 (67):
ADRM1, AGAP1, AHDC1, ALDOA, BCL2L1, BICDL1, C11orf98, C17orf75, CDCP1, CDKN1A, CHST1, CLEC17A, CRY2, CSNK1D, DUSP4, EIF1AD, FAHD1, FURIN, GEN1, GPRC5A, GTF3C1, HMGA1, IP6K1, KCNK5, KDM2A,
KLC2, KLHDC10, KLHL36, MICB, MICOS10-NBL1, MYO18A, MYPN, NACC1, NBL1, NCEH1, NPTXR, NTSR1, PCCB, PEAK1, PELP1, PGAM1, PGBD4, PHC2, PLCD3, PPP2R1A, PSME3, RAB1B, RNF187, RPAP1, SART3,
SETD7, SLC5A5, SMC1A, SPEM1, SUPT7L, TCTN2, TERF1, TGFBR3L, TRMU, TSKU, ULK2, YWHAZ, YY1, ZBTB3, ZNF560, ZNF587, ZNF726

Weak evidence from PAR-CLIP, PMID 27292025 (88):
ABCG8, ASPA, BCL10, BKGD, C6orf132, CDC42EP4, CDR1, CGNL1, CNBP, CRPPA, CYP51A1, CYTH2, DMKN, DNTTIP2, EEF2K, ESF1, FAM151B, FAM241A, FBXO48, FDXACB1, FOXK1, FOXP4, GCNT3, GINM1, GIPC1,
GNAI3, GNPTG, HEXA, HOMEZ, IGSF8, INTS13, LRRC3C, MDM2, MRPS23, MSMO1, MYOM2, NFAT5, NOL9, NPC1L1, OCIAD2, PDZD8, PLEKHG3, POTEG, POTEM, PPFIBP1, PPP1R12B, PPP1R3G, PRR5-ARHGAP8, PTK6, RAB5B,
RANBP6, RASA4, RDH10, REEP3, RESF1, RIF1, RPL18A, S1PR2, SCO1, SCRG1, SENP5, SERTAD1, SP140L, SPATA2, SRSF7, STX3, STYX, TCF23, TGS1, TMED10, TNNI1, TRAPPC2B, TRIM72, TRMO, TTL,
TXNDC16, TYRO3, USP6NL, VPS53, WFDC8, XTBD1, YES1, YPEL2, YWHAB, ZNF329, ZNF713, ZNF790, ZSCAN22

microRNA: hsa-miR-3689a-3p
